DUMP biosynthesis in Solibacter usitatus (strain Ellin6076)

Class: Pyrimidine metabolism

Sub-pathway: dUMP from dCTP (dUTP route)
Step 2 of 2: Deoxyuridine 5'-triphosphate nucleotidohydrolase, gene dut (Acid_0414), UniProt Q02BZ2, EC 3.6.1.23
  dUTP + H2O = dUMP + diphosphate + H(+) [RHEA:10248]
  Cofactors: Mg(2+)
  Function: This enzyme is involved in nucleotide metabolism: it produces dUMP, the immediate precursor of thymidine nucleotides and it decreases the intracellular concentration of dUTP so that uracil cannot be incorporated into DNA.
  Evidence for the pathway: by sequence model
